Early and lethal neurodegeneration with myasthenic and myopathic features
Early and lethal neurodegeneration with myasthenic and myopathic features. David C. Schorling, et al. Neurology. 2017 Aug 15;89(7):657-664. PMC5562963, Figure 1

The CDG-I gene defects that have been associated with congenital myasthenic syndrome (CMS) symptoms are located in the earliest steps of the Glc3Man9GlcNAc2-PP-dolichol biosynthesis. These include DPAGT1, ALG14, and ALG2. Thus far, CMS symptoms have not been identified in ALG1-CDG and ALG13-CDG.

Possible Homo sapiens genes, matched automatically to the figure's text: MPI, PMM2, GMPPB, MPDU1, DPM1, DPM2, DPM3, DOLK, ALG1, ALG13, DPAGT1, ALG5, DOLPP1, RFT1, ALG6, ALG10
